3-Carbamoyl-2-phenylpropionic acid
KEGG compound C16591

## Properties
  Formula: C10H11NO4
  Exact mass: 209.0688
  Mol weight: 209.20

## Reactions
  3-Carbamoyl-2-phenylpropionaldehyde + NAD+ + H2O <=> 3-Carbamoyl-2-phenylpropionic acid + NADH + H+ (R08307, EC 1.2.1.5)
  5-Phenyl-1,3-oxazinane-2,4-dione + H2O <=> 3-Carbamoyl-2-phenylpropionic acid (R08311)

## Pathways
  Drug metabolism - cytochrome P450 (map00982)

## Cross-references
  CAS: 139262-66-1
  PubChem: 51090918
  ChEBI: 80589
  J-GLOBAL: J555.956A
